H4C6 (histone cluster 1, H4f)
Signalling relations curated in SPIKE. Organism: Homo sapiens.

- Member of: H4 (family)
- Interacts with: TAF1 (IP) [PMID 16713569]